Reaction: UDPglucose + Abscisate <-> UDP + beta-D-Glucopyranosyl abscisate (SABIO-RK)

Solanum lycopersicum: abscisate beta-glucosyltransferase (EC 2.4.1.263), UGT75C1 (K4CWS6). Source: Suppressing ABA uridine diphosphate glucosyltransferase (SlUGT75C1) alters fruit ripening and the stress response in tomato (PMID 28482127).
  Abscisate + UDPglucose => UDP + beta-D-Glucopyranosyl abscisate; rate law Michaelis-Menten; recombinant; 37 °C; Vmax 4.283e-10 M s^-1, concentration(Abscisate) 5e-05 to 0.005 M, Km(Abscisate) 0.00127 M, concentration(unknown compound) 0.1 mg/ml, concentration(UDPglucose) 0.005 M
Solanum lycopersicum: abscisate beta-glucosyltransferase (EC 2.4.1.263), UGT76E1 (K4D3V7). Source: Suppressing ABA uridine diphosphate glucosyltransferase (SlUGT75C1) alters fruit ripening and the stress response in tomato (PMID 28482127).
  Abscisate + UDPglucose => UDP + beta-D-Glucopyranosyl abscisate; rate law Michaelis-Menten; recombinant; 37 °C; concentration(Abscisate) 5e-05 to 0.005 M, concentration(unknown compound) 0.1 mg/ml, Km(Abscisate) 0.003196 M, Vmax 1.133e-10 M s^-1, concentration(UDPglucose) 0.005 M